Organism: Homo sapiens

Regulation collected from pathway and interaction resources:
- ABL1 (Tyrosine-protein kinase ABL1) acts on [this gene product] [PhosphoSite, REACH, RLIMS-P, SIGNOR, SPIKE, Sparser, iPTMnet; PMID 20150913, 20600357, 22232548, 24269589, 23625538, 24205440, 20841568]
- CSNK1A1 (Casein kinase I isoform alpha) activates [this gene product] [HPRD, HPRD-phos, PhosphoPoint, PhosphoSite, SIGNOR, iPTMnet, phosphoELM; PMID 10961987, 8253806, 15121858]
- CSNK2A1 (Casein kinase II subunit alpha) acts on [this gene product] [HPRD, HPRD-phos, PhosphoPoint, PhosphoSite, iPTMnet, phosphoELM; PMID 10961987, 8253806]
- CSNK2A2 (Casein kinase II subunit alpha') acts on [this gene product] [HINT, HPRD, HPRD-phos, PhosphoPoint, PhosphoSite, iPTMnet, phosphoELM; PMID 10961987, 8253806]
- MUC1 (Mucin-1) activates [this gene product] [InnateDB, Wang; PMID 17090543, 19556244]
- PRKCB (Protein kinase C beta type) acts on [this gene product] [NetworKIN, SPIKE; PMID 17570479, 9765207]
- ABL2 (Tyrosine-protein kinase ABL2) activates [this gene product] [PhosphoSite, SIGNOR, iPTMnet; PMID 20150913]
- TP53 (Cellular tumor antigen p53) inhibits (majority of sources) or activates [this gene product] [SPIKE, Wang; PMID 18431400]
- Signalling regulators without a cited paper, each activates [this gene product]: CSF2, IL4, RUNX2 [Wang]
- JUN (Transcription factor Jun) induces transcription of [this gene product] [ExTRI, NTNU.Curated, TRRUST, DoRothEA confidence D; PMID 12788225, 16285957]
- RUNX2 (Runt-related transcription factor 2) induces transcription of [this gene product] [ExTRI, NTNU.Curated, TFactS, TRRUST, DoRothEA confidence A; PMID 18438928, 19020999]
- CTNNB1 (Catenin beta-1) induces transcription of [this gene product] [TFactS; PMID 12782598]
- RUNX1 (Runt-related transcription factor 1) induces transcription of [this gene product] [ExTRI, NTNU.Curated, PAZAR, TFactS, TRRUST, DoRothEA confidence A; PMID 19020999]
- hsa-miR-128a targets the mRNA of [this gene product] [miRTarBase; PMID 28146425, 34811696]
- hsa-miR-424-3p targets the mRNA of [this gene product] [miRTarBase, miRecords; PMID 17889671]
- Phosphorylation at Ser6 by CSNK1A1 [HPRD, KEA, PhosphoSite, SIGNOR, phosphoELM; PMID 10961987, 8253806, 15121858]; CSNK2A1 [HPRD, KEA, PhosphoSite, phosphoELM; PMID 10961987, 8253806]; CSNK2A2 [HPRD, KEA, PhosphoSite, phosphoELM; PMID 10961987, 8253806]
- Phosphorylation at Ser12 by CSNK1A1 [HPRD, KEA, PhosphoSite, SIGNOR, phosphoELM; PMID 8253806]; CSNK2A1 [HPRD, KEA, PhosphoSite, phosphoELM; PMID 8253806]; CSNK2A2 [HPRD, KEA, PhosphoSite, phosphoELM; PMID 8253806]
- Phosphorylation at Tyr79 by ABL2 [PhosphoSite, SIGNOR; PMID 20150913]; ABL1 [PhosphoSite, REACH, SIGNOR, Sparser; PMID 20600357]
- Phosphorylation at Tyr107 by ABL1 [PhosphoSite, REACH, RLIMS-P, SIGNOR, Sparser; PMID 20600357, 22232548, 23625538, 24205440]
- Phosphorylation at Tyr118 by ABL2 [PhosphoSite, SIGNOR; PMID 20150913]; ABL1 [PhosphoSite, SIGNOR; PMID 20600357]
- Binding partners, no direction known: ALCAM [HINT, IntAct, Lit-BM-17; PMID 24945728, 33961781, 26186194]; APOA1 [HINT, InnateDB; PMID 18263896, 33961781]; CSPG4 [HINT, InnateDB; PMID 15181153, 33961781]; ELN [HPRD, InnateDB; PMID 10536372]; FCGR2A [HPRD, SPIKE; PMID 10704522, 16189514]; ITGB1 [HINT, InnateDB; PMID 15181153, 16393961]; LGALS3BP [BioGRID, HINT, HPRD, InnateDB, SPIKE; PMID 16518858, 1917996, 34052527, 8390986, 11146440, 26168351, 8813152, 9501082, 16189514]; LGALS9 [HINT, InnateDB; PMID 17223646, 33961781]; MMP2 [HPRD, InnateDB; PMID 7947821]; PDCD6IP [DIP, InnateDB, Lit-BM-17; PMID 19706535]; SPN [HINT, InnateDB; PMID 16393961, 33961781]; SUFU [HPRD, SPIKE; PMID 14611647, 16189514]; TF [HINT, InnateDB; PMID 18263896, 33961781]

Intercellular roles and location: extracellular, intracellular, ligand, receptor, secreted, secreted receptor

Target: LGALS3
Identifier: P17931
Protein name: Galectin-3